Pathway figure: Interleukin (IL)-13/transforming growth factor (TGF)B signalling pathways
Paper: Role of host genetics in fibrosis. Georgina L Hold, et al. Fibrogenesis Tissue Repair. 2009;2:6-6. PMC2796989, F1
Possible Homo sapiens genes, matched automatically to the figure's text: IL13RA1, IL13RA2, SMAD7
Possible Mus musculus genes, matched automatically to the figure's text: Il13ra1, Il4ra, Il13ra2, Tgfbr2, Smad7, Smad2, Smad3, Smad4

Caption: Interleukin (IL)-13/transforming growth factor (TGF)-β signalling pathways. IL-13 signalling via IL-4Rα/IL-13Rα1 occurs via the JAK/STAT6 pathway and can cause increased collagen production from fibroblasts, recruit immune effector cells and enhance chemokine expression. Signalling via IL-13Rα2 in macrophages activates AP-1 inducing TGF-β secretion. Similarly IL-13Rα2 expression can be enhanced by TGF-β in hepatic stellate cells. TGF- β activates two serine/threonine kinase receptors and signals through Smad phosphorylation. TGF-β can also activate mitogen activated protein kinase signalling.
